Amino Acids (Isoleucine) in Methanothermobacter thermautotrophicus str. Delta H
Subsystem of Casini2022 - genome scale metabolic model (iMTD22IC) of Methanothermobacter thermautotrophicus Delta H (BioModels MODEL2211290001), a genome-scale metabolic model of Methanothermobacter thermautotrophicus str. Delta H. It holds 4 reactions and 6 genes.

reaction | equation | compartment | EC | gene rule | PMID
ACHBS: 2-aceto-2-hydroxybutanoate synthase, acetolactate synthase | 2-Oxobutanoate, 2-Oxobutyrate, 2-ketobutyric acid + Intracellular proton, H+_c + Pyruvate ⇌ (S)-2-Aceto-2-hydroxybutanoate, (S)-2-Hydroxy-2-ethyl-3-oxobutanoate + carbon dioxide | cytosol | 2.2.1.6 | ISG35_06885 and (ISG35_06890 or ISG35_07680) | -
KARA2: Ketol-acid reductoisomerase (2-Acetolactate) | (S)-2-Aceto-2-hydroxybutanoate, (S)-2-Hydroxy-2-ethyl-3-oxobutanoate + Intracellular proton, H+_c + NADPH ⇌ (R)-2,3-Dihydroxy-3-methylpentanoate + NADP+, coenzyme II | cytosol | 1.1.1.86 | ISG35_06880 | -
DHAD2: Dihydroxy-acid dehydratase (2,3-dihydroxy-3-methylpentanoate) | (R)-2,3-Dihydroxy-3-methylpentanoate → (S)-3-Methyl-2-oxopentanoate + water | cytosol | 4.2.1.9 | ISG35_06915 | -
ILETA: Isoleucine transaminase | (S)-3-Methyl-2-oxopentanoate + L-Glutamate ⇌ 2-Oxoglutarate + L-Isoleucine, 2-Amino-3-methylvaleric acid | cytosol | 2.6.1.42 | ISG35_06820 | -

Genes: ISG35_06885, ISG35_06890, ISG35_07680, ISG35_06880, ISG35_06915, ISG35_06820